L-homocysteine biosynthesis in Pseudomonas aeruginosa (strain UCBPP-PA14)

Class: Amino-acid biosynthesis

Sub-pathway: L-homocysteine from S-adenosyl-L-homocysteine
Step 1 of 1: Adenosylhomocysteinase, gene ahcY (PA14_05620), UniProt Q02TY0, EC 3.13.2.1
  S-adenosyl-L-homocysteine + H2O = L-homocysteine + adenosine [RHEA:21708]
  Cofactors: NAD(+)
  Location: Cytoplasm
  Function: May play a key role in the regulation of the intracellular concentration of adenosylhomocysteine.
  Evidence for the pathway: by sequence model
